A compound

## Properties
  Formula: C12H15N5O5
  Exact mass: 309.1073
  Mol weight: 309.28

## Pathways
  Biosynthesis of various antibiotics (map00998)

The compound described above: Sangivamycin
KEGG compound C23254
Also called: 7-Deazaadenosine-7-carboxamide

## Cross-references
  CAS: 18417-89-5
  PubChem: 533483042
